Ozone (part 25 of 32)
Mus musculus, Comparative Toxicogenomics Database, MeSH D010126

- [Air Pollutants results in increased abundance of Ozone] which results in increased expression of RPL14-PS1 mRNA (PMID 34911549)
- [Air Pollutants results in increased abundance of [Ozone co-treated with Soot]] which results in decreased expression of RPL15-PS3 mRNA (PMID 34911549)
- [Air Pollutants results in increased abundance of [Ozone co-treated with Soot]] which results in increased expression of RPL22L1 mRNA (PMID 34911549)
- [Air Pollutants results in increased abundance of [Ozone co-treated with Soot]] which results in increased expression of RPL41 mRNA (PMID 34911549)
- [Air Pollutants results in increased abundance of Ozone] which results in decreased expression of RPRML mRNA (PMID 34911549)
- [Air Pollutants results in increased abundance of Ozone] which results in increased expression of RPS13-PS1 mRNA (PMID 34911549)
- [Air Pollutants results in increased abundance of [Ozone co-treated with Soot]] which results in increased expression of RPS2 mRNA (PMID 34911549)
- [Air Pollutants results in increased abundance of [Ozone co-treated with Soot]] which results in increased expression of RPS27L mRNA (PMID 34911549)
- [Air Pollutants results in increased abundance of [Ozone co-treated with Soot]] which results in decreased expression of RPS6KA2 mRNA (PMID 34911549)
- [Air Pollutants results in increased abundance of Ozone] which results in increased expression of RPS6KB1 mRNA (PMID 27106289)
- [Air Pollutants results in increased abundance of [Ozone co-treated with Soot]] which results in increased expression of RRM1 mRNA (PMID 34911549)
- [Air Pollutants results in increased abundance of Ozone] which results in increased expression of RRM1 mRNA (PMID 34911549)
- [Air Pollutants results in increased abundance of [Ozone co-treated with Soot]] which results in increased expression of RRM2 mRNA (PMID 34911549)
- [Air Pollutants results in increased abundance of Ozone] which results in increased expression of RRM2 mRNA (PMID 34911549)
- [Air Pollutants results in increased abundance of [Ozone co-treated with Soot]] which results in increased expression of RRP12 mRNA (PMID 34911549)
- [Air Pollutants results in increased abundance of Ozone] which results in increased expression of RRP12 mRNA (PMID 34911549)
- [Air Pollutants results in increased abundance of Ozone] which results in increased expression of RRP1B mRNA (PMID 34911549)
- [Air Pollutants results in increased abundance of Ozone] which results in decreased expression of RRP7A mRNA (PMID 27106289)
- [Air Pollutants results in increased abundance of [Ozone co-treated with Soot]] which results in increased expression of RRP8 mRNA (PMID 34911549)
- [Air Pollutants results in increased abundance of [Ozone co-treated with Soot]] which results in decreased expression of RSAD2 mRNA (PMID 34911549)
- [Air Pollutants results in increased abundance of Ozone] which results in decreased expression of RSAD2 mRNA (PMID 34911549)
- [Air Pollutants results in increased abundance of [Ozone co-treated with Soot]] which results in increased expression of RSPH1 mRNA (PMID 34911549)
- [Air Pollutants results in increased abundance of [Ozone co-treated with Soot]] which results in increased expression of RSPH3B mRNA (PMID 34911549)
- [Air Pollutants results in increased abundance of [Ozone co-treated with Soot]] which results in increased expression of RSPH9 mRNA (PMID 34911549)
- [Air Pollutants results in increased abundance of Ozone] which results in decreased expression of RSPO1 mRNA (PMID 27106289, 34911549)
- [Air Pollutants results in increased abundance of Ozone] which results in increased expression of RSPO2 mRNA (PMID 27106289)
- [Air Pollutants results in increased abundance of Ozone] which results in decreased expression of RSRP1 mRNA (PMID 34911549)
- [Air Pollutants results in increased abundance of Ozone] which results in decreased expression of RTL5 mRNA (PMID 34911549)
- [Air Pollutants results in increased abundance of [Ozone co-treated with Soot]] which results in decreased expression of RTL8A mRNA (PMID 34911549)
- [Air Pollutants results in increased abundance of Ozone] which results in decreased expression of RTL8A mRNA (PMID 34911549)
- [Air Pollutants results in increased abundance of [Ozone co-treated with Soot]] which results in decreased expression of RTL8B mRNA (PMID 34911549)
- [Air Pollutants results in increased abundance of [Ozone co-treated with Soot]] which results in decreased expression of RTL8C mRNA (PMID 34911549)
- [Air Pollutants results in increased abundance of Ozone] which results in decreased expression of RTL8C mRNA (PMID 34911549)
- [Air Pollutants results in increased abundance of [Ozone co-treated with Soot]] which results in decreased expression of RTN1 mRNA (PMID 34911549)
- [Air Pollutants results in increased abundance of Ozone] which results in decreased expression of RTN1 mRNA (PMID 34911549)
- [Air Pollutants results in increased abundance of [Ozone co-treated with Soot]] which results in decreased expression of RTN2 mRNA (PMID 34911549)
- [Air Pollutants results in increased abundance of Ozone] which results in decreased expression of RTN2 mRNA (PMID 34911549)
- [Air Pollutants results in increased abundance of [Ozone co-treated with Soot]] which results in increased expression of RTN4R mRNA (PMID 34911549)
- [Air Pollutants results in increased abundance of [Ozone co-treated with Soot]] which results in decreased expression of RUBCNL mRNA (PMID 34911549)
- [Air Pollutants results in increased abundance of Ozone] which results in decreased expression of RUBCNL mRNA (PMID 34911549)
- [Air Pollutants results in increased abundance of Ozone] which results in increased expression of RUFY4 mRNA (PMID 34911549)
- [Air Pollutants results in increased abundance of [Ozone co-treated with Soot]] which results in increased expression of RUNDC3A mRNA (PMID 34911549)
- [Air Pollutants results in increased abundance of [Ozone co-treated with Soot]] which results in decreased expression of RUNX3 mRNA (PMID 34911549)
- [Air Pollutants results in increased abundance of Ozone] which results in decreased expression of RUSC1 mRNA (PMID 34911549)
- [Air Pollutants results in increased abundance of [Ozone co-treated with Soot]] which results in decreased expression of RUSC2 mRNA (PMID 34911549)
- [Air Pollutants results in increased abundance of [Ozone co-treated with Soot]] which results in increased expression of RUVBL1 mRNA (PMID 34911549)
- [Air Pollutants results in increased abundance of [Ozone co-treated with Soot]] which results in increased expression of RUVBL2 mRNA (PMID 34911549)
- [Air Pollutants results in increased abundance of Ozone] which results in decreased expression of RYR2 mRNA (PMID 34911549)
- [Air Pollutants results in increased abundance of Ozone] which results in decreased expression of RYR3 mRNA (PMID 27106289)
- [Air Pollutants results in increased abundance of [Ozone co-treated with Soot]] which results in increased expression of S100A11 mRNA (PMID 34911549)
- [Air Pollutants results in increased abundance of Ozone] which results in increased expression of S100A11 mRNA (PMID 34911549)
- [Air Pollutants results in increased abundance of [Ozone co-treated with Soot]] which results in increased expression of S100A14 mRNA (PMID 34911549)
- [Air Pollutants results in increased abundance of Ozone] which results in increased expression of S100A14 mRNA (PMID 27106289, 34911549)
- [Air Pollutants results in increased abundance of [Ozone co-treated with Soot]] which results in increased expression of S100A4 mRNA (PMID 34911549)
- [Air Pollutants results in increased abundance of Ozone] which results in decreased expression of S100A4 mRNA (PMID 34911549)
- [Air Pollutants results in increased abundance of [Ozone co-treated with Soot]] which results in increased expression of S100A6 mRNA (PMID 34911549)
- [Air Pollutants results in increased abundance of Ozone] which results in increased expression of S100A6 mRNA (PMID 34911549)
- [Air Pollutants results in increased abundance of [Ozone co-treated with Soot]] which results in decreased expression of S100A8 mRNA (PMID 34911549)
- [Air Pollutants results in increased abundance of [Ozone co-treated with Soot]] which results in decreased expression of S100A9 mRNA (PMID 34911549)
- [Air Pollutants results in increased abundance of [Ozone co-treated with Soot]] which results in decreased expression of S1PR1 mRNA (PMID 34911549)
- [Air Pollutants results in increased abundance of Ozone] which results in decreased expression of S1PR1 mRNA (PMID 34911549)
- [Air Pollutants results in increased abundance of Ozone] which results in increased expression of S1PR2 mRNA (PMID 34911549)
- [Air Pollutants results in increased abundance of [Ozone co-treated with Soot]] which results in decreased expression of S1PR3 mRNA (PMID 34911549)
- [Air Pollutants results in increased abundance of Ozone] which results in decreased expression of S1PR3 mRNA (PMID 34911549)
- [Air Pollutants results in increased abundance of [Ozone co-treated with Soot]] which results in decreased expression of S1PR4 mRNA (PMID 34911549)
- [Air Pollutants results in increased abundance of Ozone] which results in decreased expression of S1PR4 mRNA (PMID 34911549)
- [Air Pollutants results in increased abundance of Ozone] which results in increased expression of SAA1 mRNA (PMID 27106289)
- [Air Pollutants results in increased abundance of Ozone] which results in increased expression of SAA2 mRNA (PMID 27106289)
- [Air Pollutants results in increased abundance of [Ozone co-treated with Soot]] which results in increased expression of SAA3 mRNA (PMID 34911549)
- [Air Pollutants results in increased abundance of Ozone] which results in increased expression of SAA3 mRNA (PMID 24381131, 27106289, 34911549)
- TTPA protein affects the reaction [Ozone results in increased expression of SAA3 mRNA] (PMID 19555225)
- [Air Pollutants results in increased abundance of Ozone] which results in increased expression of SAA4 mRNA (PMID 27106289)
- [Air Pollutants results in increased abundance of [Ozone co-treated with Soot]] which results in increased expression of SAE1 mRNA (PMID 34911549)
- [Air Pollutants results in increased abundance of [Ozone co-treated with Soot]] which results in decreased expression of SAMD12 mRNA (PMID 34911549)
- [Air Pollutants results in increased abundance of Ozone] which results in decreased expression of SAMD4 mRNA (PMID 27106289)
- [Air Pollutants results in increased abundance of [Ozone co-treated with Soot]] which results in increased expression of SAPCD2 mRNA (PMID 34911549)
- [Air Pollutants results in increased abundance of Ozone] which results in increased expression of SAPCD2 mRNA (PMID 34911549)
- [Air Pollutants results in increased abundance of [Ozone co-treated with Soot]] which results in decreased expression of SASH1 mRNA (PMID 34911549)
- [Air Pollutants results in increased abundance of Ozone] which results in decreased expression of SASH1 mRNA (PMID 34911549)
- [Air Pollutants results in increased abundance of [Ozone co-treated with Soot]] which results in decreased expression of SASH3 mRNA (PMID 34911549)
- [Air Pollutants results in increased abundance of Ozone] which results in decreased expression of SASH3 mRNA (PMID 34911549)
- [Air Pollutants results in increased abundance of [Ozone co-treated with Soot]] which results in increased expression of SASS6 mRNA (PMID 34911549)
- [Air Pollutants results in increased abundance of Ozone] which results in increased expression of SASS6 mRNA (PMID 34911549)
- [Air Pollutants results in increased abundance of [Ozone co-treated with Soot]] which results in decreased expression of SATB1 mRNA (PMID 34911549)
- [Air Pollutants results in increased abundance of Ozone] which results in decreased expression of SATB1 mRNA (PMID 34911549)
- [Air Pollutants results in increased abundance of [Ozone co-treated with Soot]] which results in increased expression of SAXO2 mRNA (PMID 34911549)
- [Air Pollutants results in increased abundance of [Ozone co-treated with Soot]] which results in decreased expression of SBF1 mRNA (PMID 34911549)
- [Air Pollutants results in increased abundance of Ozone] which results in decreased expression of SBF1 mRNA (PMID 34911549)
- [Air Pollutants results in increased abundance of [Ozone co-treated with Soot]] which results in decreased expression of SBF2 mRNA (PMID 34911549)
- [Air Pollutants results in increased abundance of [Ozone co-treated with Soot]] which results in decreased expression of SBK1 mRNA (PMID 34911549)
- [Air Pollutants results in increased abundance of Ozone] which results in decreased expression of SBK3 mRNA (PMID 34911549)
- [Air Pollutants results in increased abundance of [Ozone co-treated with Soot]] which results in increased expression of SCAPER mRNA (PMID 34911549)
- [Air Pollutants results in increased abundance of Ozone] which results in decreased expression of SCAPER mRNA (PMID 34911549)
- [Air Pollutants results in increased abundance of Ozone] which results in decreased expression of SCARA5 mRNA (PMID 27106289)
- [Air Pollutants results in increased abundance of [Ozone co-treated with Soot]] which results in increased expression of SCD1 mRNA (PMID 34911549)
- [Air Pollutants results in increased abundance of Ozone] which results in increased expression of SCD1 mRNA (PMID 34911549)
- [Air Pollutants results in increased abundance of [Ozone co-treated with Soot]] which results in decreased expression of SCEL mRNA (PMID 34911549)
- [Air Pollutants results in increased abundance of [Ozone co-treated with Soot]] which results in increased expression of SCG2 mRNA (PMID 34911549)
- [Air Pollutants results in increased abundance of [Ozone co-treated with Soot]] which results in increased expression of SCGB1A1 mRNA (PMID 34911549)
- [Air Pollutants results in increased abundance of Ozone] which results in decreased expression of SCGB1A1 mRNA (PMID 34911549)
- SCGB1A1 gene mutant form results in increased susceptibility to Ozone (PMID 16226776)
- [Air Pollutants results in increased abundance of [Ozone co-treated with Soot]] which results in decreased expression of SCGB1C1 mRNA (PMID 34911549)
- [Air Pollutants results in increased abundance of Ozone] which results in decreased expression of SCGB1C1 mRNA (PMID 34911549)
- [Air Pollutants results in increased abundance of Ozone] which results in decreased expression of SCGB3A2 mRNA (PMID 34911549)
- [Air Pollutants results in increased abundance of [Ozone co-treated with Soot]] which results in decreased expression of SCML4 mRNA (PMID 34911549)
- [Air Pollutants results in increased abundance of [Ozone co-treated with Soot]] which results in decreased expression of SCN3A mRNA (PMID 34911549)
- [Air Pollutants results in increased abundance of [Ozone co-treated with Soot]] which results in decreased expression of SCN3B mRNA (PMID 34911549)
- [Air Pollutants results in increased abundance of Ozone] which results in decreased expression of SCN5A mRNA (PMID 27106289)
- [Air Pollutants results in increased abundance of [Ozone co-treated with Soot]] which results in decreased expression of SCN7A mRNA (PMID 34911549)
- [Air Pollutants results in increased abundance of Ozone] which results in decreased expression of SCN7A mRNA (PMID 27106289, 34911549)
- [Air Pollutants results in increased abundance of Ozone] which results in increased expression of SCRG1 mRNA (PMID 27106289)
- [Air Pollutants results in increased abundance of [Ozone co-treated with Soot]] which results in increased expression of SCRN2 mRNA (PMID 34911549)
- [Air Pollutants results in increased abundance of Ozone] which results in decreased expression of SCRN3 mRNA (PMID 27106289)
- [Air Pollutants results in increased abundance of [Ozone co-treated with Soot]] which results in decreased expression of SCUBE2 mRNA (PMID 34911549)
- [Air Pollutants results in increased abundance of Ozone] which results in decreased expression of SCUBE3 mRNA (PMID 34911549)
- [Air Pollutants results in increased abundance of Ozone] which results in decreased expression of SCX mRNA (PMID 34911549)
- [Air Pollutants results in increased abundance of [Ozone co-treated with Soot]] which results in increased expression of SDC1 mRNA (PMID 34911549)
- [Air Pollutants results in increased abundance of Ozone] which results in increased expression of SDC1 mRNA (PMID 34911549)
- [Air Pollutants results in increased abundance of [Ozone co-treated with Soot]] which results in decreased expression of SDC2 mRNA (PMID 34911549)
- [Air Pollutants results in increased abundance of Ozone] which results in increased expression of SDF2L1 mRNA (PMID 34911549)
- [Air Pollutants results in increased abundance of Ozone] which results in increased expression of SDHA protein (PMID 34911549)
- [Air Pollutants results in increased abundance of Soot] inhibits the reaction [[Air Pollutants results in increased abundance of Ozone] which results in increased expression of SDHA protein] (PMID 34911549)
- [Air Pollutants results in increased abundance of [Ozone co-treated with Soot]] which results in increased expression of SDHAF4 mRNA (PMID 34911549)
- [Air Pollutants results in increased abundance of [Ozone co-treated with Soot]] which results in increased expression of SDHD mRNA (PMID 34911549)
- [Air Pollutants results in increased abundance of [Ozone co-treated with Soot]] which results in increased expression of SDR39U1 mRNA (PMID 34911549)
- [Air Pollutants results in increased abundance of [Ozone co-treated with Soot]] which results in increased expression of SDSL mRNA (PMID 34911549)
- [Air Pollutants results in increased abundance of [Ozone co-treated with Soot]] which results in increased expression of SECTM1B mRNA (PMID 34911549)
- [Air Pollutants results in increased abundance of Ozone] which results in increased expression of SECTM1B mRNA (PMID 27106289, 34911549)
- [Air Pollutants results in increased abundance of [Ozone co-treated with Soot]] which results in increased expression of SEL1L3 mRNA (PMID 34911549)
- [Air Pollutants results in increased abundance of Ozone] which results in increased expression of SEL1L3 mRNA (PMID 34911549)
- [Air Pollutants results in increased abundance of [Ozone co-treated with Soot]] which results in increased expression of SELENBP1 mRNA (PMID 34911549)
- [Air Pollutants results in increased abundance of Ozone] which results in increased expression of SELENBP1 mRNA (PMID 34911549)
- [Air Pollutants results in increased abundance of [Ozone co-treated with Soot]] which results in increased expression of SELENOH mRNA (PMID 34911549)
- [Air Pollutants results in increased abundance of Ozone] which results in increased expression of SELENOH mRNA (PMID 34911549)
- [Air Pollutants results in increased abundance of [Ozone co-treated with Soot]] which results in decreased expression of SELENOP mRNA (PMID 34911549)
- [Air Pollutants results in increased abundance of Ozone] which results in decreased expression of SELENOP mRNA (PMID 34911549)
- [Air Pollutants results in increased abundance of [Ozone co-treated with Soot]] which results in decreased expression of SELL mRNA (PMID 34911549)
- [Air Pollutants results in increased abundance of [Ozone co-treated with Soot]] which results in increased expression of SELP mRNA (PMID 34911549)
- [Air Pollutants results in increased abundance of [Ozone co-treated with Soot]] which results in decreased expression of SELPLG mRNA (PMID 34911549)
- [Air Pollutants results in increased abundance of [Ozone co-treated with Soot]] which results in increased expression of SEMA3A mRNA (PMID 34911549)
- [Air Pollutants results in increased abundance of Ozone] which results in decreased expression of SEMA3A mRNA (PMID 27106289)
- [Air Pollutants results in increased abundance of Ozone] which results in increased expression of SEMA3A mRNA (PMID 34911549)
- [Air Pollutants results in increased abundance of [Ozone co-treated with Soot]] which results in decreased expression of SEMA3C mRNA (PMID 34911549)
- [Air Pollutants results in increased abundance of Ozone] which results in decreased expression of SEMA3C mRNA (PMID 27106289, 34911549)
- [Air Pollutants results in increased abundance of Ozone] which results in decreased expression of SEMA3E mRNA (PMID 27106289)
- [Air Pollutants results in increased abundance of [Ozone co-treated with Soot]] which results in decreased expression of SEMA3F mRNA (PMID 34911549)
- [Air Pollutants results in increased abundance of [Ozone co-treated with Soot]] which results in decreased expression of SEMA3G mRNA (PMID 34911549)
- [Air Pollutants results in increased abundance of Ozone] which results in decreased expression of SEMA3G mRNA (PMID 34911549)
- [Air Pollutants results in increased abundance of [Ozone co-treated with Soot]] which results in decreased expression of SEMA4C mRNA (PMID 34911549)
- [Air Pollutants results in increased abundance of Ozone] which results in decreased expression of SEMA4C mRNA (PMID 34911549)
- [Air Pollutants results in increased abundance of [Ozone co-treated with Soot]] which results in decreased expression of SEMA4D mRNA (PMID 34911549)
- [Air Pollutants results in increased abundance of [Ozone co-treated with Soot]] which results in increased expression of SEMA4F mRNA (PMID 34911549)
- [Air Pollutants results in increased abundance of Ozone] which results in increased expression of SEMA4F mRNA (PMID 34911549)
- [Air Pollutants results in increased abundance of [Ozone co-treated with Soot]] which results in decreased expression of SEMA4G mRNA (PMID 34911549)
- [Air Pollutants results in increased abundance of [Ozone co-treated with Soot]] which results in decreased expression of SEMA6A mRNA (PMID 34911549)
- [Air Pollutants results in increased abundance of Ozone] which results in decreased expression of SEMA6A mRNA (PMID 27106289, 34911549)
- [Air Pollutants results in increased abundance of Ozone] which results in increased expression of SEMA6B mRNA (PMID 34911549)
- [Air Pollutants results in increased abundance of [Ozone co-treated with Soot]] which results in decreased expression of SEMA6D mRNA (PMID 34911549)
- [Air Pollutants results in increased abundance of Ozone] which results in increased expression of SEMA7A mRNA (PMID 34911549)
- [Air Pollutants results in increased abundance of [Ozone co-treated with Soot]] which results in increased expression of SEPHS2 mRNA (PMID 34911549)
- [Air Pollutants results in increased abundance of Ozone] which results in increased expression of SEPHS2 mRNA (PMID 34911549)
- [Air Pollutants results in increased abundance of [Ozone co-treated with Soot]] which results in decreased expression of SEPTIN4 mRNA (PMID 34911549)
- [Air Pollutants results in increased abundance of Ozone] which results in decreased expression of SEPTIN4 mRNA (PMID 34911549)
- [Air Pollutants results in increased abundance of [Ozone co-treated with Soot]] which results in increased expression of SEPTIN5 mRNA (PMID 34911549)
- [Air Pollutants results in increased abundance of Ozone] which results in increased expression of SEPTIN5 mRNA (PMID 34911549)
- [Air Pollutants results in increased abundance of [Ozone co-treated with Soot]] which results in decreased expression of SEPTIN6 mRNA (PMID 34911549)
- [Air Pollutants results in increased abundance of [Ozone co-treated with Soot]] which results in increased expression of SERGEF mRNA (PMID 34911549)
- [Air Pollutants results in increased abundance of [Ozone co-treated with Soot]] which results in increased expression of SERHL mRNA (PMID 34911549)
- [Air Pollutants results in increased abundance of [Ozone co-treated with Soot]] which results in increased expression of SERINC2 mRNA (PMID 34911549)
- [Air Pollutants results in increased abundance of Ozone] which results in increased expression of SERINC2 mRNA (PMID 34911549)
- [Air Pollutants results in increased abundance of [Ozone co-treated with Soot]] which results in decreased expression of SERINC3 mRNA (PMID 34911549)
- [Air Pollutants results in increased abundance of Ozone] which results in increased expression of SERINC3 mRNA (PMID 34911549)
- [Air Pollutants results in increased abundance of [Ozone co-treated with Soot]] which results in increased expression of SERPINA10 mRNA (PMID 34911549)
- [Air Pollutants results in increased abundance of Ozone] which results in increased expression of SERPINA10 mRNA (PMID 27106289, 34911549)
- [Air Pollutants results in increased abundance of Ozone] which results in increased expression of SERPINA1D mRNA (PMID 27106289)
- [Air Pollutants results in increased abundance of Ozone] which results in decreased expression of SERPINA3A mRNA (PMID 27106289)
- [Air Pollutants results in increased abundance of [Ozone co-treated with Soot]] which results in decreased expression of SERPINA3C mRNA (PMID 34911549)
- [Air Pollutants results in increased abundance of Ozone] which results in decreased expression of SERPINA3C mRNA (PMID 34911549)
- [Air Pollutants results in increased abundance of [Ozone co-treated with Soot]] which results in decreased expression of SERPINA3G mRNA (PMID 34911549)
- [Air Pollutants results in increased abundance of Ozone] which results in decreased expression of SERPINA3G mRNA (PMID 34911549)
- [Air Pollutants results in increased abundance of Ozone] which results in increased expression of SERPINA3J mRNA (PMID 27106289)
- [Air Pollutants results in increased abundance of Ozone] which results in increased expression of SERPINA3K mRNA (PMID 27106289)
- [Air Pollutants results in increased abundance of [Ozone co-treated with Soot]] which results in increased expression of SERPINA3M mRNA (PMID 34911549)
- [Air Pollutants results in increased abundance of Ozone] which results in increased expression of SERPINA3M mRNA (PMID 27106289, 34911549)
- [Air Pollutants results in increased abundance of [Ozone co-treated with Soot]] which results in increased expression of SERPINA3N mRNA (PMID 34911549)
- [Air Pollutants results in increased abundance of Ozone] which results in increased expression of SERPINA3N mRNA (PMID 27106289)
- TTPA protein affects the reaction [Ozone results in increased expression of SERPINA3N mRNA] (PMID 19555225)
- [Air Pollutants results in increased abundance of Ozone] which results in decreased expression of SERPINB1B mRNA (PMID 27106289)
- [Air Pollutants results in increased abundance of [Ozone co-treated with Soot]] which results in increased expression of SERPINB6B mRNA (PMID 34911549)
- [Air Pollutants results in increased abundance of Ozone] which results in increased expression of SERPINB6B mRNA (PMID 34911549)
- [Air Pollutants results in increased abundance of [Ozone co-treated with Soot]] which results in increased expression of SERPINB9 mRNA (PMID 34911549)
- [Air Pollutants results in increased abundance of Ozone] which results in increased expression of SERPINB9 mRNA (PMID 34911549)
- [Air Pollutants results in increased abundance of [Ozone co-treated with Soot]] which results in increased expression of SERPINB9B mRNA (PMID 34911549)
- [Air Pollutants results in increased abundance of Ozone] which results in increased expression of SERPINB9B mRNA (PMID 34911549)
- [Air Pollutants results in increased abundance of [Ozone co-treated with Soot]] which results in increased expression of SERPINE1 mRNA (PMID 34911549)
- [Air Pollutants results in increased abundance of Ozone] which results in increased expression of SERPINE2 mRNA (PMID 34911549)
- [Air Pollutants results in increased abundance of [Ozone co-treated with Soot]] which results in decreased expression of SERPING1 mRNA (PMID 34911549)
- [Air Pollutants results in increased abundance of Ozone] which results in decreased expression of SERTAD1 mRNA (PMID 34911549)
- [Air Pollutants results in increased abundance of [Ozone co-treated with Soot]] which results in decreased expression of SERTAD2 mRNA (PMID 34911549)
- [Air Pollutants results in increased abundance of [Ozone co-treated with Soot]] which results in increased expression of SERTAD4 mRNA (PMID 34911549)
- [Air Pollutants results in increased abundance of Ozone] which results in increased expression of SERTAD4 mRNA (PMID 34911549)
- [Air Pollutants results in increased abundance of [Ozone co-treated with Soot]] which results in decreased expression of SESN1 mRNA (PMID 34911549)
- [Air Pollutants results in increased abundance of Ozone] which results in decreased expression of SESN1 mRNA (PMID 27106289, 34911549)
- [Air Pollutants results in increased abundance of Ozone] which results in decreased expression of SETD3 mRNA (PMID 27106289)
- [Air Pollutants results in increased abundance of [Ozone co-treated with Soot]] which results in increased expression of SF3B5 mRNA (PMID 34911549)
- [Air Pollutants results in increased abundance of [Ozone co-treated with Soot]] which results in decreased expression of SFMBT2 mRNA (PMID 34911549)
- [Air Pollutants results in increased abundance of [Ozone co-treated with Soot]] which results in increased expression of SFN mRNA (PMID 34911549)
- [Air Pollutants results in increased abundance of Ozone] which results in increased expression of SFN mRNA (PMID 27106289, 34911549)
- [Air Pollutants results in increased abundance of Ozone] which results in decreased expression of SFPQ mRNA (PMID 24381131)
- [Air Pollutants results in increased abundance of [Ozone co-treated with Soot]] which results in increased expression of SFRP1 mRNA (PMID 34911549)
- [Air Pollutants results in increased abundance of Ozone] which results in increased expression of SFRP1 mRNA (PMID 34911549)
- Ozone results in increased oxidation of [SFTPA1 protein binds to SFTPA1 protein] (PMID 17307210)
- [SFTPA2 protein co-treated with Ozone] results in decreased expression of SOD2 mRNA (PMID 29202868)
- [SFTPA2 protein co-treated with Ozone] results in increased expression of SOD2 protein (PMID 29202868)
